ER stress induces myocardial dysfunction and cardiac autophagy in Sestrin2 knockout mice
ER stress induces myocardial dysfunction and cardiac autophagy in Sestrin2 knockout mice. Jie Zhang, et al. Am J Transl Res. 2022;14(8):5800-5811. PMC9452346, F8

Schematic diagram of tunicamycin induced ER stress in C57 and Sestrin2 knockout mice. ER stress led to activation of AMPK pathway and autophagy. Autophagic response leads to cardiac dysfunction. Sestrin2 knockout exacerbates ER stress induced myocardial dysfunction due to the failure response of cardic autophagy and AMPK/mTOR activation. +: promotion; -: attenuation.

Automatic matches of the figure's words to Mus musculus gene names (unchecked): Mtor, tor, Ulk1
